Put in a “Ca2+ll” to Acute Myeloid Leukemia
Put in a “Ca2+ll” to Acute Myeloid Leukemia. Clara Lewuillon, et al. Cells. 2022 Feb;11(3):543. PMC8834247, F3

Mitochondrial calcium and its implication in cancer mechanisms. Calcium plays a role in many mitochondrial mechanisms in cancer cells. mTORC2–AKT induces the direct phosphorylation of IP3R, which induces escape from cell death by stopping the flow of calcium between the ER and the mitochondria. In liver, lung, breast, and colorectal cancers, Mfn2 is able to restore cell death by inhibiting the mTORC2–AKT axis []. Bcl-2 exerts calcium-dependent oncogenic activity by inhibiting apoptosis stimuli through direct interaction with IP3R and Bax []. During apoptosis, the oncosuppressive protein p53 induces the release of calcium from the reticulum to the mitochondria by increasing the activity of the SERCA pump. Likewise, the PML protein can interact with IP3R3 to induce calcium flux from the ER to the mitochondria, thereby affecting apoptosis and autophagy. PTEN is able to block the proteasomal degradation of IP3R3 induced by FBXL2 (F-box protein) [,]. Apoptosis can be induced by extra or intracellular pathways. In the extracellular pathway, an extracellular ligand induces the formation of cell death complexes that activate the caspase cascade. In the intrinsic pathway, mitochondrial permeabilization induces the release of cytochrome c, which allows the formation of the apoptosome and then the activation of caspases []. In human leukemia cells, apoptosis can occur using inhibitors of NK-1R, which induces calcium efflux from the reticulum to the mitochondria by the IP3R receptor. Because of a lack of space, NK-1R is the only membrane receptor represented in the figure. Mitochondrial dysfunction is induced by the entry of calcium into the mitochondria via VDAC. ROS production and cellular damage induction are induced by the apoptotic axis ATM–CHK2 []. Autophagy is also a mechanism adopted by cancer cells; the increased expression of VGCC reduces autophagy, while a decrease in ORAI1 expression activates autophagy. Additionally, an increase in cytosolic calcium allows the activation of CAMKII, which in turn activates autophagy by regulating the AMPK–mTOR axis []. In cancer cells, IDH1 is mutated in the cytoplasm, and IDH2 is mutated in the mitochondria. These enzymes allow the production of oncometabolite 2-HG from α-KG, which induces a modification of the methylation of histones [].

Candidate Homo sapiens genes, from OCR of the figure and alias matching: FAS, ORAI1, FADD, ATM, MTOR, IDH2, BAX, IDH1, PML, FBXL2, PTEN, KDM2A, MFN2
Candidate Mus musculus genes, from OCR of the figure and alias matching: Fas, Orai1, Fadd, Atm, Mtor, Idh2, Bax, Idh1, Pml, Hif1a, Fbxl2, Pten, Kdm2a, Mfn2
